Relations of Homo sapiens UPP2 in Comparative Toxicogenomics Database, through Pathway Commons
This database curates links between chemicals and genes. Its gene-to-gene pairs are inferred by rule, often only because both genes are linked to the same chemical, so the cited papers may not show a direct effect.

UPP2 is affected by 2,3,7,8-tetrachlorodibenzodioxine [PMID 22298810, 28922406]; Arsenic [PMID 25304211]; CGP 52608 [PMID 28238834]; O-methyleugenol [PMID 32234424]; aflatoxin B1 [PMID 19770486, 27153756, 32234424]; benzo[a]pyrene [PMID 19770486, 27901495, 32234424]; bisphenol A [PMID 31601247]; folic acid [PMID 21867686]; obeticholic acid [PMID 27939613]; paracetamol [PMID 26690555, 29067470, 32479839]; rotenone [PMID 28374803, 29955902]; valproic acid [PMID 29154799].
UPP2 is in a complex with RORA.